Organism: Shewanella frigidimarina (strain NCIMB 400)

Sub-pathway: sulfite from sulfate
Step 1 of 3: Sulfate adenylyltransferase subunit 2, gene cysD (Sfri_3187), UniProt Q07Y91, EC 2.7.7.4
  sulfate + ATP + H(+) = adenosine 5'-phosphosulfate + diphosphate [RHEA:18133]
  Function: With CysN forms the ATP sulfurylase (ATPS) that catalyzes the adenylation of sulfate producing adenosine 5'-phosphosulfate (APS) and diphosphate, the first enzymatic step in sulfur assimilation pathway. APS synthesis involves the formation of a high-energy phosphoric-sulfuric acid anhydride bond driven by GTP hydrolysis by CysN coupled to ATP hydrolysis by CysD.
  Evidence for the pathway: by sequence model
Step 2 of 3: Adenylyl-sulfate kinase, gene cysC (Sfri_3184), UniProt Q07Y94, EC 2.7.1.25
  adenosine 5'-phosphosulfate + ATP = 3'-phosphoadenylyl sulfate + ADP + H(+) [RHEA:24152]
  Function: Catalyzes the synthesis of activated sulfate.
  Evidence for the pathway: by sequence model

Sub-pathway: hydrogen sulfide from sulfite (NADPH route)
Step 1 of 1: Sulfite reductase [NADPH] hemoprotein beta-component, gene cysI (Sfri_3192), UniProt Q07Y86, EC 1.8.1.2
  hydrogen sulfide + 3 NADP(+) + 3 H2O = sulfite + 3 NADPH + 4 H(+) [RHEA:13801]
  Cofactors: siroheme, [4Fe-4S] cluster
  Evidence for the pathway: by sequence model

Pathway: hydrogen sulfide biosynthesis (sulfur metabolism) in Shewanella frigidimarina (strain NCIMB 400).
